Dlg4 (MGI:MGI:1277959)
Organism: Mus musculus
Type: Gene Ontology causal activity model

Annotated activities:
- Dlg4 has kinase binding [sequence orthology: PMID 21119615]
- Dlg4 acts causally upstream of or within protein localization to synapse (ends in Sema4b) [direct assay: PMID 15978582]
- Dlg4 acts causally upstream of or within regulation of long-term neuronal synaptic plasticity (occurs in hippocampus CA1) [genetic interaction: PMID 12427827]
- Dlg4 acts causally upstream of or within synaptic vesicle maturation (occurs in hippocampus; occurs in CNS neuron (sensu Vertebrata)) [direct assay: PMID 15603741]
- Dlg4 has protein binding; input Gria2 [physical interaction: PMID 15883194]
- Dlg4 has protein binding; input Myl7 [physical interaction: PMID 15663482]
- Dlg4 has protein binding; input Grin1 [physical interaction: PMID 9458051]
- Dlg4 has protein binding; input Lrrc4 [physical interaction: PMID 16980967]
- Dlg4 has protein binding [physical interaction: PMID 9647694]
- Dlg4 has protein binding; input Ptchd1 [physical interaction: PMID 29118110]
- Dlg4 has protein binding; input Lrfn2 [physical interaction: PMID 16828986]
- Dlg4 has protein binding; input Gria4 [physical interaction: PMID 15883194]
- Dlg4 has protein binding; input Lrrc4b [physical interaction: PMID 16980967]
- Dlg4 has protein binding; input Shisa9 [physical interaction: PMID 24498314]
- Dlg4 has protein binding; input Lrrc4c [physical interaction: PMID 16980967]
- Dlg4 has protein binding; input Nrcam [physical interaction: PMID 16882004]
- Dlg4 has protein binding; input Abtb3 [physical interaction: PMID 37261953]
- Dlg4 has protein binding; input Lrfn4 [physical interaction: PMID 16828986]
- Dlg4 has protein binding; input Lrp1b [physical interaction: PMID 15082773]
- Dlg4 has protein binding; input Lrfn1 [physical interaction: PMID 16828986]
- Dlg4 has protein binding; input Asic2; occurs in CNS neuron (sensu Vertebrata); occurs in hippocampus [physical interaction: PMID 19571134]
- Dlg4 has protein binding; input Map1a [physical interaction: PMID 11925566]
- Dlg4 has protein binding; input Gria1 [physical interaction: PMID 15883194]
- Dlg4 has protein binding; input Sema4b [physical interaction: PMID 15978582]
- Dlg4 has protein binding; input Grin2a [physical interaction: PMID 9647694]
- Dlg4 has protein binding; input Sema4c [physical interaction: PMID 15978582]
- Dlg4 has protein binding; input Sorcs3 [physical interaction: PMID 24069373]
- Dlg4 has protein binding; input Grin2b [physical interaction: PMID 17529984]
- Dlg4 has protein binding; input Sema4f [physical interaction: PMID 11483650]
- Dlg4 has protein binding; input Sema4g [physical interaction: PMID 15978582]
Other statements:
- CNS neuron (sensu Vertebrata)
- Dlg4 (located in cell junction (part of embryo endoderm)) [direct assay: PMID 21920314]
- Dlg4 (located in cell junction (part of embryo mesoderm)) [direct assay: PMID 21920314]
- Dlg4 (located in cell periphery) [direct assay: PMID 16828986]
- Dlg4 (located in cerebellar mossy fiber) [direct assay: PMID 23791195]
- Dlg4 (located in cytoplasm) [direct assay: PMID 11483650]
- Dlg4 (located in dendrite) [direct assay: PMID 23395379]
- Dlg4 (located in endoplasmic reticulum (part of cerebellum)) [direct assay: PMID 16814779]
- Dlg4 (located in excitatory synapse (part of hippocampal neuron)) [direct assay: PMID 16980967]
- Dlg4 (located in excitatory synapse) [direct assay: PMID 29276473]
- Dlg4 (located in glutamatergic synapse) [direct assay: PMID 37261953]
- Dlg4 (located in juxtaparanode region of axon (part of neuron; part of sciatic nerve)) [direct assay: PMID 19109503]
- Dlg4 (located in juxtaparanode region of axon) [sequence orthology: GO_REF:0000008]
- Dlg4 (located in membrane (part of brain)) [direct assay: PMID 15978582]
- Dlg4 (located in membrane) [direct assay: PMID 15082773]
- Dlg4 (located in neuron projection terminus (part of retina outer plexiform layer; part of eye photoreceptor cell)) [direct assay: PMID 12115694]
- Dlg4 (located in neuron spine (part of hippocampal neuron)) [direct assay: PMID 16980967]
- Dlg4 (located in plasma membrane (part of retina; part of retinal cone cell)) [direct assay: PMID 16520334]
- Dlg4 (located in plasma membrane (part of retina; part of retinal rod cell)) [direct assay: PMID 16520334]
- Dlg4 (located in plasma membrane) [direct assay: PMID 11483650]
- Dlg4 (located in postsynapse (part of neuron; part of hippocampus)) [direct assay: PMID 25709106]
- Dlg4 (located in postsynapse) [direct assay: PMID 27759003]
- Dlg4 (located in postsynaptic density (part of brain)) [direct assay: PMID 17093100]
- Dlg4 (located in postsynaptic density) [direct assay: PMID 17114649]
- Dlg4 (located in postsynaptic membrane) [sequence orthology: GO_REF:0000008]
- Dlg4 (located in synapse (part of hippocampus; part of CNS neuron (sensu Vertebrata))) [direct assay: PMID 16818724]
- Dlg4 (located in synapse (part of retina outer plexiform layer)) [direct assay: PMID 18279309]
- Dlg4 (located in synapse) [direct assay: PMID 14645471]
- Dlg4 (located in synaptic membrane (part of hippocampal neuron)) [direct assay: PMID 23595732]
- Dlg4 (located in synaptic vesicle (part of retina; part of retinal rod cell)) [direct assay: PMID 16520334]
- Dlg4 (part of AMPA glutamate receptor complex (part of brain)) [direct assay: PMID 15883194]
- Dlg4 (part of AMPA glutamate receptor complex) [direct assay: PMID 22632720]
- synaptic vesicle maturation (occurs in hippocampus) [genetic interaction: PMID 15603741]